paromomycin biosynthesis

Source: MetaCyc pathway diagram

Processes:
1. paromamine + PRPP => 5''-phosphoribosylparomamine + diphosphate
   catalysed by: LivL
2. H2O + 5''-phosphoribosylparomamine => 5-ribosylparomamine + phosphate
   catalysed by: LivP
3. UDP-N-acetyl-α-D-glucosamine + 5-ribosylparomamine => 2'''-acetyl-6'''-hydroxyparomomycin + H+ + UDP
   catalysed by: LivF
4. 2'''-acetyl-6'''-hydroxyparomomycin + H2O => 6'''-hydroxyparomomycin + acetate
   catalysed by: LivD
5. 6'''-hydroxyparomomycin + O2 => hydrogen peroxide + 6'''-oxoparomomycin
   catalysed by: LivQ
6. glu + 6'''-oxoparomomycin => paromomycin + 2-oxoglutarate
   catalysed by: LivB

Identifier: PWY-7018
